Acyl-CoA hydrolysis in Homo sapiens
Subsystem of Human-GEM, a genome-scale metabolic model of Homo sapiens. It holds 68 reactions and 8 genes.

- H2O + propanoyl-CoA -> CoA + H+ + propanoate in the cytosol. Propanoyl-CoA hydrolase (EC 3.1.2.2), encoded by ACOT7. PMID 11013297.
- H2O + lauroyl-CoA -> CoA + H+ + lauric acid in the cytosol. Lauroyl-CoA hydrolase (EC 3.1.2.2), encoded by ACOT1 or ACOT7 or BAAT or ACOT13.
- H2O + tridecanoyl-CoA -> CoA + H+ + tridecylic acid in the cytosol. Tridecanoyl-CoA hydrolase (EC 3.1.2.2), encoded by ACOT1 or ACOT7 or BAAT or ACOT13.
- H2O + myristoyl-CoA -> CoA + H+ + myristic acid in the cytosol. Myristoyl-CoA hydrolase (EC 3.1.2.2), encoded by ACOT1 or ACOT7 or BAAT or ACOT13 or THEM4.
- (9E)-tetradecenoyl-CoA + H2O -> (9E)-tetradecenoic acid + CoA + H+ in the cytosol. (9E)-tetradecenoyl-CoA hydrolase (EC 3.1.2.2), encoded by ACOT1 or ACOT7 or BAAT or ACOT13 or THEM4.
- (7Z)-tetradecenoyl-CoA + H2O -> (7Z)-tetradecenoic acid + CoA + H+ in the cytosol. (7Z)-tetradecenoyl-CoA hydrolase (EC 3.1.2.2), encoded by ACOT1 or ACOT7 or BAAT or ACOT13 or THEM4.
- 5-tetradecenoyl-CoA + H2O -> CoA + H+ + physeteric acid in the cytosol. 5-tetradecenoyl-CoA hydrolase (EC 3.1.2.2), encoded by ACOT1 or ACOT7 or BAAT or THEM4 or ACOT13.
- H2O + pentadecanoyl-CoA -> CoA + H+ + pentadecylic acid in the cytosol. Pentadecanoyl-CoA hydrolase (EC 3.1.2.2), encoded by ACOT1 or ACOT7 or BAAT or ACOT13 or THEM4.
- H2O + palmitoyl-CoA -> CoA + H+ + palmitate in the cytosol. Palmitoyl-CoA hydrolase (EC 3.1.2.2), encoded by ACOT1 or ACOT7 or BAAT or ACOT13 or THEM4.
- H2O + palmitoleoyl-CoA -> CoA + H+ + palmitolate in the cytosol. Palmitoleoyl-CoA hydrolase (EC 3.1.2.2), encoded by ACOT1 or ACOT7 or BAAT or ACOT13 or THEM4.
- 7-hexadecenoyl-CoA + H2O -> 7-palmitoleic acid + CoA + H+ in the cytosol. 7-hexadecenoyl-CoA hydrolase (EC 3.1.2.2), encoded by ACOT1 or ACOT7 or BAAT or ACOT13 or THEM4.
- H2O + heptadecanoyl-CoA -> CoA + H+ + margaric acid in the cytosol. Heptadecanoyl-CoA hydrolase (EC 3.1.2.2), encoded by ACOT1 or ACOT7 or BAAT or ACOT13 or THEM4.
- (10Z)-heptadecenoyl-CoA + H2O -> (10Z)-heptadecenoic acid + CoA + H+ in the cytosol. (10Z)-heptadecenoyl-CoA hydrolase (EC 3.1.2.2), encoded by ACOT1 or ACOT7 or BAAT or THEM4 or ACOT13.
- 9-heptadecenoyl-CoA + H2O -> 9-heptadecylenic acid + CoA + H+ in the cytosol. 9-heptadecenoyl-CoA hydrolase (EC 3.1.2.2), encoded by ACOT1 or ACOT7 or BAAT or ACOT13 or THEM4.
- H2O + stearoyl-CoA -> CoA + H+ + stearate in the cytosol. Stearoyl-CoA hydrolase (EC 3.1.2.2), encoded by ACOT1 or ACOT7 or BAAT or ACOT13 or THEM4. PMID 10092594, 9153233, 16103133, 16940157, 10578051.
- (13Z)-octadecenoyl-CoA + H2O -> (13Z)-octadecenoic acid + CoA + H+ in the cytosol. (13Z)-octadecenoyl-CoA hydrolase (EC 3.1.2.2), encoded by ACOT1 or ACOT7 or BAAT or ACOT13 or THEM4.
- cis-vaccenoyl-CoA + H2O -> cis-vaccenic acid + CoA + H+ in the cytosol. Cis-vaccenoyl-CoA hydrolase (EC 3.1.2.2), encoded by ACOT1 or ACOT7 or BAAT or ACOT13 or THEM4.
- H2O + oleoyl-CoA -> CoA + H+ + oleate in the cytosol. Oleoyl-CoA hydrolase (EC 3.1.2.2), encoded by ACOT1 or ACOT7 or BAAT or ACOT13 or THEM4.
- (9E)-octadecenoyl-CoA + H2O -> CoA + elaidate + H+ in the cytosol. (9E)-octadecenoyl-CoA hydrolase (EC 3.1.2.2), encoded by ACOT1 or ACOT7 or BAAT or ACOT13 or THEM4.
- (7Z)-octadecenoyl-CoA + H2O -> (7Z)-octadecenoic acid + CoA + H+ in the cytosol. (7Z)-octadecenoyl-CoA hydrolase (EC 3.1.2.2), encoded by ACOT1 or ACOT7 or BAAT or ACOT13 or THEM4.
- (6Z,9Z)-octadecadienoyl-CoA + H2O -> (6Z,9Z)-octadecadienoic acid + CoA + H+ in the cytosol. (6Z,9Z)-octadecadienoyl-CoA hydrolase (EC 3.1.2.2), encoded by ACOT1 or ACOT7 or BAAT or ACOT13 or THEM4.
- H2O + nonadecanoyl-CoA -> CoA + H+ + nonadecylic acid in the cytosol. Nonadecanoyl-CoA hydrolase (EC 3.1.2.2), encoded by ACOT1 or BAAT.
- eicosanoyl-CoA + H2O -> CoA + eicosanoate + H+ in the cytosol. Eicosanoyl-CoA hydrolase (EC 3.1.2.2), encoded by ACOT1 or BAAT. PMID 10092594, 9153233, 16103133, 16940157, 10578051.
- (13Z)-eicosenoyl-CoA + H2O -> (13Z)-eicosenoic acid + CoA + H+ in the cytosol. (13Z)-eicosenoyl-CoA hydrolase (EC 3.1.2.2), encoded by ACOT1 or BAAT.
- (11Z)-eicosenoyl-CoA + H2O -> cis-gondoic acid + CoA + H+ in the cytosol. (11Z)-eicosenoyl-CoA hydrolase (EC 3.1.2.2), encoded by ACOT1 or BAAT.
- 9-eicosenoyl-CoA + H2O -> 9-eicosenoic acid + CoA + H+ in the cytosol. 9-eicosenoyl-CoA hydrolase (EC 3.1.2.2), encoded by ACOT1 or BAAT.
- (8Z,11Z)-eicosadienoyl-CoA + H2O -> 8,11-eicosadienoic acid + CoA + H+ in the cytosol. (8Z,11Z)-eicosadienoyl-CoA hydrolase (EC 3.1.2.2), encoded by ACOT1 or BAAT.
- (5Z,8Z,11Z)-eicosatrienoyl-CoA + H2O -> CoA + H+ + mead acid in the cytosol. (5Z,8Z,11Z)-eicosatrienoyl-CoA hydrolase (EC 3.1.2.2), encoded by ACOT1 or BAAT.
- H2O + heneicosanoyl-CoA -> CoA + H+ + heneicosanoic acid in the cytosol. Heneicosanoyl-CoA hydrolase (EC 3.1.2.2), encoded by BAAT.
- docosanoyl-CoA + H2O -> behenic acid + CoA + H+ in the cytosol. Docosanoyl-CoA hydrolase (EC 3.1.2.2), encoded by BAAT. PMID 10092594, 9153233, 16103133, 16940157, 10578051.
- (13Z)-docosenoyl-CoA + H2O -> cis-erucic acid + CoA + H+ in the cytosol. (13Z)-docosenoyl-CoA hydrolase (EC 3.1.2.2), encoded by BAAT.
- (11Z)-docosenoyl-CoA + H2O -> cis-cetoleic acid + CoA + H+ in the cytosol. (11Z)-docosenoyl-CoA hydrolase (EC 3.1.2.2), encoded by BAAT.
- H2O + tricosanoyl-CoA -> CoA + H+ + tricosanoic acid in the cytosol. Tricosanoyl-CoA hydrolase (EC 3.1.2.2), encoded by BAAT.
- H2O + tetracosanoyl-CoA -> CoA + H+ + lignocerate in the cytosol. Tetracosenoyl-CoA hydrolase (EC 3.1.2.2), encoded by BAAT. PMID 10092594, 9153233, 16103133, 16940157, 10578051.
- (15Z)-tetracosenoyl-CoA + H2O -> CoA + H+ + nervonic acid in the cytosol. (15Z)-tetracosenoyl-CoA hydrolase (EC 3.1.2.2), encoded by BAAT.
- H2O + hexacosanoyl-CoA -> cerotic acid + CoA + H+ in the cytosol. Hexacosanoyl-CoA hydrolase (EC 3.1.2.2), encoded by BAAT.
- H2O + hexacosenoyl-CoA -> CoA + H+ + ximenic acid in the cytosol. Hexacosenoyl-CoA hydrolase (EC 3.1.2.2), encoded by BAAT.
- H2O + linolenoyl-CoA -> CoA + H+ + linolenate in the cytosol. Linolenoyl-CoA hydrolase (EC 3.1.2.2), encoded by ACOT1 or ACOT7 or BAAT.
- (6Z,9Z,12Z,15Z)-octadecatetraenoyl-CoA + H2O -> CoA + H+ + stearidonic acid in the cytosol. (6Z,9Z,12Z,15Z)-octadecatetraenoyl-CoA hydrolase (EC 3.1.2.2), encoded by ACOT1 or ACOT7 or BAAT or THEM4.
- (8Z,11Z,14Z,17Z)-eicosatetraenoyl-CoA + H2O -> CoA + H+ + omega-3-arachidonic acid in the cytosol. (8Z,11Z,14Z,17Z)-eicosatetraenoyl-CoA hydrolase (EC 3.1.2.2), encoded by ACOT1 or BAAT.
- (5Z,8Z,11Z,14Z,17Z)-eicosapentaenoyl-CoA + H2O -> CoA + EPA + H+ in the cytosol. (5Z,8Z,11Z,14Z,17Z)-eicosapentaenoyl-CoA hydrolase (EC 3.1.2.2), encoded by ACOT1 or BAAT.
- (7Z,10Z,13Z,16Z,19Z)-docosapentaenoyl-CoA + H2O -> CoA + DPA + H+ in the cytosol. (7Z,10Z,13Z,16Z,19Z)-docosapentaenoyl-CoA hydrolase (EC 3.1.2.2), encoded by BAAT.
- (9Z,12Z,15Z,18Z,21Z)-tetracosapentaenoyl-CoA + H2O -> (9Z,12Z,15Z,18Z,21Z)-TPA + CoA + H+ in the cytosol. (9Z,12Z,15Z,18Z,21Z)-tetracosapentaenoyl-CoA hydrolase (EC 3.1.2.2), encoded by BAAT.
- (6Z,9Z,12Z,15Z,18Z,21Z)-tetracosahexaenoyl-CoA + H2O -> (6Z,9Z,12Z,15Z,18Z,21Z)-THA + CoA + H+ in the cytosol. (6Z,9Z,12Z,15Z,18Z,21Z)-tetracosahexaenoyl-CoA hydrolase (EC 3.1.2.2), encoded by BAAT.
- (4Z,7Z,10Z,13Z,16Z,19Z)-docosahexaenoyl-CoA + H2O -> CoA + DHA + H+ in the cytosol. (4Z,7Z,10Z,13Z,16Z,19Z)-docosahexaenoyl-CoA hydrolase (EC 3.1.2.2), encoded by BAAT.
- (11Z,14Z,17Z)-eicosatrienoyl-CoA + H2O -> (11Z,14Z,17Z)-eicosatrienoic acid + CoA + H+ in the cytosol. (11Z,14Z,17Z)-eicosatrienoyl-CoA hydrolase (EC 3.1.2.2), encoded by ACOT1 or ACOT7 or BAAT.
- 13,16,19-docosatrienoyl-CoA + H2O -> 13,16,19-docosatrienoic acid + CoA + H+ in the cytosol. 13,16,19-docosatrienoyl-CoA hydrolase (EC 3.1.2.2), encoded by BAAT.
- 10,13,16,19-docosatetraenoyl-CoA + H2O -> 10,13,16,19-docosatetraenoic acid + CoA + H+ in the cytosol. 10,13,16,19-docosatetraenoyl-CoA hydrolase (EC 3.1.2.2), encoded by BAAT.
- 12,15,18,21-tetracosatetraenoyl-CoA + H2O -> 12,15,18,21-tetracosatetraenoic acid + CoA + H+ in the cytosol. 12,15,18,21-tetracosatetraenoyl-CoA hydrolase (EC 3.1.2.2), encoded by BAAT.
- H2O + linoleoyl-CoA -> CoA + H+ + linoleate in the cytosol. Linoleoyl-CoA hydrolase (EC 3.1.2.2), encoded by ACOT1 or ACOT7 or BAAT or ACOT13 or THEM4.
- gamma-linolenoyl-CoA + H2O -> CoA + gamma-linolenate + H+ in the cytosol. Gamma-linolenoyl-CoA hydrolase (EC 3.1.2.2), encoded by ACOT1 or ACOT7 or BAAT or ACOT13 or THEM4.
- dihomo-gamma-linolenoyl-CoA + H2O -> CoA + dihomo-gamma-linolenate + H+ in the cytosol. Dihomo-gamma-linolenoyl-CoA hydrolase (EC 3.1.2.2), encoded by ACOT1 or ACOT7 or BAAT or ACOT13 or THEM4.
- arachidonoyl-CoA + H2O -> arachidonate + CoA + H+ in the cytosol. Arachidonyl-CoA hydrolase (EC 3.1.2.2), encoded by ACOT1 or ACOT7 or BAAT or ACOT13 or THEM4.
- (7Z,10Z,13Z,16Z)-docosatetraenoyl-CoA + H2O -> adrenic acid + CoA + H+ in the cytosol. (7Z,10Z,13Z,16Z)-docosatetraenoyl-CoA hydrolase (EC 3.1.2.2), encoded by BAAT.
- (9Z,12Z,15Z,18Z)-tetracosatetraenoyl-CoA + H2O -> (9Z,12Z,15Z,18Z)-TTA + CoA + H+ in the cytosol. (9Z,12Z,15Z,18Z)-tetracosatetraenoyl-CoA hydrolase (EC 3.1.2.2), encoded by BAAT.
- (6Z,9Z,12Z,15Z,18Z)-tetracosapentaenoyl-CoA + H2O -> (6Z,9Z,12Z,15Z,18Z)-TPA + CoA + H+ in the cytosol. (6Z,9Z,12Z,15Z,18Z)-tetracosapentaenoyl-CoA hydrolase (EC 3.1.2.2), encoded by BAAT.
- (4Z,7Z,10Z,13Z,16Z)-docosapentaenoyl-CoA + H2O -> (4Z,7Z,10Z,13Z,16Z)-DPA + CoA + H+ in the cytosol. (4Z,7Z,10Z,13Z,16Z)-docosapentaenoyl-CoA hydrolase (EC 3.1.2.2), encoded by BAAT.
- (11Z,14Z)-eicosadienoyl-CoA + H2O -> (11Z,14Z)-eicosadienoic acid + CoA + H+ in the cytosol. (11Z,14Z)-eicosadienoyl-CoA hydrolase (EC 3.1.2.2), encoded by ACOT1 or BAAT.
- (13Z,16Z)-docosadienoyl-CoA + H2O -> (13Z,16Z)-docosadienoic acid + CoA + H+ in the cytosol. (13Z,16Z)-docosadienoyl-CoA hydrolase (EC 3.1.2.2), encoded by BAAT.
- 10,13,16-docosatrienoyl-CoA + H2O -> (10Z,13Z,16Z)-docosatrienoic acid + CoA + H+ in the cytosol. 10,13,16-docosatrienoyl-CoA hydrolase (EC 3.1.2.2), encoded by BAAT.
- H2O + propanoyl-CoA -> CoA + H+ + propanoate in the peroxisome. Propanoyl-CoA hydrolase (peroxisomal) (EC 3.1.2.2), encoded by ACOT8. PMID 11013297.
- acetyl-CoA + H2O -> acetate + CoA + H+ in the peroxisome. Acetyl-CoA hydrolase (peroxisomal) (EC 3.1.2.27), encoded by ACOT8 or ACOT4. PMID 10092594, 16756494.
- formyl-CoA + H2O -> CoA + formate + H+ in the peroxisome. Formyl-CoA hydrolase, no gene assigned. PMID 9166898.
- formyl-CoA + H2O -> CoA + formate + H+ in the cytosol. Formyl-CoA hydrolase, no gene assigned. PMID 9166898.
- butyryl-CoA + H2O -> butyrate + CoA + H+ in the cytosol. Butyryl-CoA hydrolase (EC 3.1.2.2), encoded by ACOT12.
- H2O + octanoyl-CoA -> CoA + H+ + octanoic acid in the cytosol. Octanoyl-CoA hydrolase (EC 3.1.2.2), encoded by ACOT7.
- decanoyl-CoA + H2O -> CoA + decanoic acid + H+ in the cytosol. Decanoyl-CoA hydrolase (EC 3.1.2.2), encoded by ACOT7.
- H2O + undecanoyl-CoA -> CoA + H+ + undecylic acid in the cytosol. Undecanoyl-CoA hydrolase (EC 3.1.2.2), encoded by ACOT7.